Ebstein anomaly
KEGG disease H01783
Category: Congenital malformation

Ebstein anomaly is a rare congenital heart abnormality, characterized by downward displacement of the tricuspid valve into the right ventricle. Displacement and malformation of the tricuspid valve is accompanied by an enlarged right atrium and a dilated, thinned right ventricle. Ebstein anomaly can occur as a sporadic or a familial defect. It has been reported that deletion 1p36 and deletion 8p23.1 are the most frequent chromosomal structural changes associated with Ebstein anomaly.

## Classification
  Human diseases in ICD-11 classification > 20 Developmental anomalies > Structural developmental anomalies primarily affecting one body system > Structural developmental anomalies of the circulatory system > Structural developmental anomaly of heart or great vessels > LA87  Congenital anomaly of an atrioventricular valve or atrioventricular septum

## Cross-references
  ICD-11: LA87.03
  MeSH: D004437
  OMIM: 224700

## References
  Johnstad CM et al. Ebstein Anomaly: An Overview for Nursing. J Pediatr Nurs 30:927-30 (2015) doi:10.1016/j.pedn.2015.08.003
  Digilio MC et al. Ebstein anomaly: Genetic heterogeneity and association with microdeletions 1p36 and 8p23.1. Am J Med Genet A 155A:2196-202 (2011) doi:10.1002/ajmg.a.34131
